Reactions and enzymes of one metabolic pathway
- undecaprenyl phosphate N,N'-diacetylbacillosamine 1-phosphate transferase (EC 2.7.8.36): UDP-N,N'-diacetylbacillosamine + tritrans,heptacis-undecaprenyl phosphate = UMP + N,N'-diacetyl-alpha-D-bacillosaminyl-diphospho-tritrans,heptacis-undecaprenol
   note: natural substrates
   ids: MetaCyc RXN-13269; BRENDA BR50313
-  (EC 2.4.1): UDP-alpha-D-galactose + N,N'-diacetyl-alpha-D-bacillosaminyl-diphospho-tri-trans,hepta-cis-undecaprenol = alpha-D-galactosyl-(1rarr3)-N,N'-diacetyl-alpha-D-bacillosaminyl-diphospho-di-trans,octa-cis-undecaprenol + UDP + H+
   note: natural substrates
   ids: MetaCyc RXN-13314
-  (EC 2.4.1): UDP-alpha-D-galactose + alpha-D-galactosyl-(1rarr3)-N,N'-diacetyl-alpha-D-bacillosaminyl-diphospho-di-trans,octa-cis-undecaprenol = beta-D-galactosyl-(1rarr4)-alpha-D-galactosyl-(1rarr3)-N,N'-diacetyl-alpha-D-bacillosaminyl-diphospho-di-trans,octa-cis-undecaprenol + UDP + H+
   note: natural substrates
   ids: MetaCyc RXN-13315
-  (EC 2.4.1): UDP-alpha-D-glucose + N,N'-diacetyl-alpha-D-bacillosaminyl-diphospho-tri-trans,hepta-cis-undecaprenol = alpha-D-glucosyl-(1rarr3)-N,N'-diacetyl-alpha-D-bacillosaminyl-diphospho-di-trans,octa-cis-undecaprenol + UDP + H+
   note: natural substrates
   ids: MetaCyc RXN-13316
-  (EC 2.4.1): beta-D-galactosyl-(1rarr4)-alpha-D-galactosyl-(1rarr3)-N,N'-diacetyl-alpha-D-bacillosaminyl-diphospho-di-trans,octa-cis-undecaprenol + [protein]-L-serine = 3-O-[beta-D-galactosyl-(1rarr4)-alpha-D-galactosyl-(1rarr3)-N,N'-diacetyl-beta-D-bacillosaminyl]-(Ser)-[protein] + tri-trans,hepta-cis-undecaprenyl diphosphate + H+
   note: natural substrates, protein
   ids: MetaCyc RXN-13317
-  (EC 2.4.1): alpha-D-glucosyl-(1rarr3)-N,N'-diacetyl-alpha-D-bacillosaminyl-diphospho-di-trans,octa-cis-undecaprenol + [protein]-L-serine = 3-O-[alpha-D-glucosyl-(1rarr3)-N,N'-diacetyl-beta-D-bacillosaminyl]-(Ser)-[protein] + di-trans,octa-cis-undecaprenyl diphosphate + H+
   note: natural substrates, protein
   ids: MetaCyc RXN-13318
-  (EC 7.5.2): ATP + beta-D-galactosyl-(1rarr4)-alpha-D-galactosyl-(1rarr3)-N,N'-diacetyl-alpha-D-bacillosaminyl-diphospho-di-trans,octa-cis-undecaprenol + H2O = ADP + phosphate + beta-D-galactosyl-(1rarr4)-alpha-D-galactosyl-(1rarr3)-N,N'-diacetyl-alpha-D-bacillosaminyl-diphospho-di-trans,octa-cis-undecaprenol + H+
   note: natural substrates
   ids: MetaCyc TRANS-RXN-448
-  (EC 7.5.2): ATP + alpha-D-glucosyl-(1rarr3)-N,N'-diacetyl-alpha-D-bacillosaminyl-diphospho-di-trans,octa-cis-undecaprenol + H2O = ADP + phosphate + alpha-D-glucosyl-(1rarr3)-N,N'-diacetyl-alpha-D-bacillosaminyl-diphospho-di-trans,octa-cis-undecaprenol + H+
   note: natural substrates
   ids: MetaCyc RXN-22111
Gene names in square brackets are Swiss-Prot proteins with that EC number.

Pathway: protein O-glycosylation (Neisseria) (MetaCyc pathway; reactions matched in BKMS-react)